NSMCE2 (non-SMC element 2, MMS21 homolog (S. cerevisiae))
Signalling relations curated in SPIKE. Organism: Homo sapiens.

- Member of: SMC5/6 (complex)
- Upstream: IRF1 activates (+) NSMCE2 by transcription regulation [Frontini 2009, PMID 19129219]
- Downstream: NSMCE2 activates (+) TERF1 by sumoylation [De Piccoli 2009, PMID 19308705]
- Downstream: NSMCE2 activates (+) TERF2IP by sumoylation [De Piccoli 2009, PMID 19308705]
- Downstream: NSMCE2 activates (+) TERF2 by sumoylation [De Piccoli 2009, PMID 19308705]
- Downstream: NSMCE2 activates (+) TINF2 by sumoylation [De Piccoli 2009, PMID 19308705]
- Downstream: NSMCE2 activates (+) TSNAX by sumoylation [Potts 2005, PMID 16055714]
- Downstream: NSMCE2 activates (+) SMC6 by sumoylation [Potts 2005, PMID 16055714]